Ap3b1 mouse PMID:20847273
GO-CAM causal activity model. Organism: Mus musculus.
Gene products: Ap3b1, Ap3d1, Tlr9, Vamp3

Steps, upstream to downstream:
1. activity of Ap3b1 [PMID 20847273]
   is causally upstream of, positive effect (+) interferon-alpha production [PMID 20847273]

2. activity of Ap3b1 [PMID 20847273]
   is causally upstream of or within intracellular protein transport [PMID 20847273]

3. activity of Ap3b1 [PMID 20847273]
   is causally upstream of or within toll-like receptor signaling pathway [PMID 20847273]

4. activity of Ap3b1 [PMID 20847273]
   is causally upstream of, positive effect (+) type I interferon production [PMID 20847273]

5. activity of Ap3b1 [PMID 20847273]
   is causally upstream of, positive effect (+) positive regulation of transcription by RNA polymerase II [PMID 20847273]

6. activity of Ap3d1 [PMID 20847273]
   is causally upstream of, positive effect (+) interferon-alpha production [PMID 20847273]

7. activity of Ap3d1 [PMID 20847273]
   is causally upstream of, positive effect (+) positive regulation of transcription by RNA polymerase II [PMID 20847273]

8. activity of Ap3b1 [PMID 20847273]
   is causally upstream of or within step 9 (protein modification process) [PMID 20847273]

9. protein modification process
Other statements:
- Tlr9 (located in endosome) [PMID 20847273]
- Vamp3 (located in early endosome) [PMID 20847273]